Biosynthesis of enacyloxin IIa in Burkholderia ambifaria BCC0203

Organism: Burkholderia ambifaria BCC0203 (NCBI taxon 152480)
Biosynthetic class: PKS, Type I
Locus: NZ_UZVX01000004, positions 402235-493439. Evidence linking the locus to the compound: Knock-out studies [doi:10.1038/s41557-019-0309-7, doi:10.1038/s41557-019-0335-5, doi:10.1016/j.chembiol.2011.01.020]; Enzymatic assays [doi:10.1038/s41557-019-0309-7, doi:10.1038/s41557-019-0335-5, doi:10.1016/j.chembiol.2011.01.020]
Annotation: completeness complete, quality high, entry pending.

Compounds
- enacyloxin IIa: C33H45Cl2N1O11; class Linear polyketide; SMILES CC\C=C\C(OC(N)=O)C(Cl)C(O)CC(=O)C(O)C(O)C(C)C(\Cl)=C\C=C\C=C(/C)\C=C\C=C\C(=O)O[C@@H]1C[C@H](CC[C@@H]1O)C(O)=O; bioactivity: anti-Gram-negative; structure evidence: NMR [doi:10.1016/j.chembiol.2011.01.020]; database ids npatlas:NPA011770

Genes, in cluster order
- hisD (ELY51_RS21880, WP_126227044.1; 438 aa, + strand): histidinol dehydrogenase. EC 1.1.1.23
- hisC (ELY51_RS21885, WP_126227045.1; 357 aa, + strand): histidinol-phosphate transaminase. predicted role: biosynthetic, additional; domain order Aminotran_1_2; EC 2.6.1.9
- hisB (ELY51_RS21890, WP_006751804.1; 195 aa, + strand): imidazoleglycerol-phosphate dehydratase HisB. EC 4.2.1.19
- ELY51_RS21895 (WP_006751803.1; 206 aa, + strand): YchE family NAAT transporter
- hisH (ELY51_RS21900, WP_006751802.1; 213 aa, + strand): imidazole glycerol phosphate synthase subunit HisH. EC 4.3.2.10
- hisA (ELY51_RS21905, WP_006751801.1; 251 aa, + strand): 1-(5-phosphoribosyl)-5-[(5- phosphoribosylamino)methylideneamino]imidazole-4- carboxamide isomerase. EC 5.3.1.16
- hisF (ELY51_RS21910, WP_006751800.1; 257 aa, + strand): imidazole glycerol phosphate synthase subunit HisF. EC 4.3.2.10
- hisI (ELY51_RS21915, WP_126227046.1; 138 aa, + strand): phosphoribosyl-AMP cyclohydrolase. EC 3.5.4.19
- ELY51_RS21920 (WP_006751798.1; 121 aa, + strand): phosphoribosyl-ATP diphosphatase. EC 3.6.1.31
- ELY51_RS21925 (WP_011655805.1; 130 aa, + strand): DUF4870 domain-containing protein
- ELY51_RS21930 (WP_006757064.1; 121 aa, + strand): histidine triad nucleotide-binding protein
- tatA (ELY51_RS21935, WP_006751795.1; 76 aa, + strand): Sec-independent protein translocase subunit TatA
- tatB (ELY51_RS21940, WP_006751794.1; 176 aa, + strand): Sec-independent protein translocase protein TatB
- tatC (ELY51_RS21945, WP_006751793.1; 261 aa, + strand): twin-arginine translocase subunit TatC
- ELY51_RS21950 (WP_006751792.1; 401 aa, - strand): Do family serine endopeptidase. EC 3.4.21.107
- ELY51_RS21955 (WP_011655806.1; 248 aa, + strand): Nif3-like dinuclear metal center hexameric protein
- petA (ELY51_RS21960, WP_012362938.1; 206 aa, + strand): ubiquinol-cytochrome c reductase iron-sulfur subunit. EC 7.1.1.8
- ELY51_RS21965 (WP_126227047.1; 461 aa, + strand): cytochrome bc complex cytochrome b subunit
- ELY51_RS21970 (WP_105834623.1; 252 aa, + strand): cytochrome c1
- ELY51_RS21975 (WP_006400565.1; 203 aa, + strand): glutathione S-transferase N-terminal domain-containing protein. predicted role: biosynthetic, additional; domains GST_N_3, GST_C
- ELY51_RS21980 (WP_105834622.1; 173 aa, + strand): ClpXP protease specificity-enhancing factor
- ELY51_RS21990 (WP_126227048.1; 196 aa, - strand): DUF4276 family protein
- ELY51_RS21995 (WP_126227049.1; 401 aa, - strand): AAA family ATPase
- ELY51_RS22000 (WP_126227050.1; 643 aa, + strand): beta-galactosidase. EC 3.2.1.23
- ELY51_RS22010 (WP_241244828.1; 246 aa, + strand): helix-turn-helix transcriptional regulator
- ELY51_RS37995 (WP_277601548.1; 43 aa, - strand): hypothetical protein
- ELY51_RS22015 (WP_006757125.1; 67 aa, + strand): hypothetical protein
- ELY51_RS22020 (WP_006751250.1; 266 aa, - strand): cystine ABC transporter substrate-binding protein. predicted role: biosynthetic, additional
- ELY51_RS22025 (WP_126227052.1; 1057 aa, + strand): type VI secretion system Vgr family protein
- ELY51_RS22030 (WP_126227053.1; 1540 aa, + strand): RHS repeat-associated core domain-containing protein
- ELY51_RS22035 (WP_126227054.1; 102 aa, + strand): hypothetical protein
- ELY51_RS22040 (WP_126227055.1; 151 aa, + strand): hypothetical protein
- ELY51_RS22045 (WP_126227056.1; 147 aa, + strand): SMI1/KNR4 family protein
- ELY51_RS22050 (WP_126227057.1; 146 aa, + strand): hypothetical protein
- ELY51_RS22055 (WP_126227058.1; 62 aa, + strand): hypothetical protein
- ELY51_RS22065 (WP_126227059.1; 196 aa, + strand): hypothetical protein
- ELY51_RS22070 (WP_126227060.1; 127 aa, + strand): DUF2750 domain-containing protein
- ELY51_RS22075 (WP_126227061.1; 157 aa, + strand): hypothetical protein
- ELY51_RS22080 (WP_126227062.1; 141 aa, + strand): SMI1/KNR4 family protein
- ELY51_RS22085 (WP_241244829.1; 75 aa, + strand): hypothetical protein
- ELY51_RS22090 (WP_126227063.1; 99 aa, + strand): hypothetical protein
- icmH (ELY51_RS22095, WP_126227064.1; 260 aa, - strand): type IVB secretion system protein IcmH/DotU
- tssK (ELY51_RS22100, WP_006751241.1; 448 aa, - strand): type VI secretion system baseplate subunit TssK
- tssJ (ELY51_RS22105, WP_105834612.1; 202 aa, - strand): type VI secretion system lipoprotein TssJ
- ELY51_RS22110 (WP_011655822.1; 212 aa, + strand): M48 family metallopeptidase
- tssB (ELY51_RS22115, WP_006751238.1; 171 aa, + strand): type VI secretion system contractile sheath small subunit
- tssC (ELY51_RS22120, WP_006751237.1; 496 aa, + strand): type VI secretion system contractile sheath large subunit
- ELY51_RS22125 (WP_006477093.1; 167 aa, + strand): type VI secretion system tube protein Hcp
- tssE (ELY51_RS22130, WP_011655823.1; 161 aa, + strand): type VI secretion system baseplate subunit TssE
- tssF (ELY51_RS22135, WP_105834610.1; 611 aa, + strand): type VI secretion system baseplate subunit TssF
- tssG (ELY51_RS22140, WP_105834609.1; 366 aa, + strand): type VI secretion system baseplate subunit TssG
- tssH (ELY51_RS22145, WP_126227065.1; 889 aa, + strand): type VI secretion system ATPase TssH. predicted role: other
- tssA (ELY51_RS22150, WP_126227066.1; 373 aa, + strand): type VI secretion system protein TssA
- ELY51_RS22155 (WP_241244830.1; 292 aa, + strand): DUF3304 domain-containing protein
- ELY51_RS37830 (WP_241244831.1; 214 aa, + strand): hypothetical protein
- ELY51_RS22170 (WP_126227067.1; 319 aa, - strand): OmpA family protein
- tagF (ELY51_RS22175, WP_006755789.1; 329 aa, - strand): type VI secretion system-associated protein TagF
- tssM (ELY51_RS22180, WP_126227068.1; 1313 aa, - strand): type VI secretion system membrane subunit TssM
- ELY51_RS22185 (WP_041491077.1; 281 aa, - strand): M15 family metallopeptidase
- ELY51_RS22190 (WP_126227069.1; 323 aa, + strand): phage tail protein
- ELY51_RS22195 (WP_011655835.1; 342 aa, + strand): transporter
- ELY51_RS22200 (WP_126227070.1; 722 aa, - strand): M1 family metallopeptidase. EC 3.4.-.-
- ELY51_RS22210 (WP_126227072.1; 164 aa, + strand): LEA type 2 family protein
- ELY51_RS22215 (WP_126227073.1; 110 aa, + strand): YegP family protein
- ELY51_RS22220 (WP_126227074.1; 377 aa, + strand): class I SAM-dependent methyltransferase
- ELY51_RS22225 (WP_126227075.1; 296 aa, + strand): SAM-dependent methyltransferase
- ELY51_RS22230 (WP_126227076.1; 190 aa, - strand): DUF1415 domain-containing protein
- ELY51_RS22235 (WP_126228781.1; 207 aa, - strand): TetR/AcrR family transcriptional regulator. predicted role: regulatory
- ELY51_RS22240 (WP_105834596.1; 427 aa, + strand): MFS transporter. predicted role: transport
- ELY51_RS22245 (WP_011655845.1; 201 aa, + strand): nitroreductase family protein. predicted role: biosynthetic, additional; domains PF00881
- ELY51_RS22250 (WP_126228782.1; 416 aa, + strand): Hsp70 family protein
- ELY51_RS22255 (WP_006477070.1; 67 aa, - strand): cold-shock protein. predicted role: regulatory
- ELY51_RS22260 (WP_011655847.1; 532 aa, + strand): APC family permease. predicted role: biosynthetic, additional
- ELY51_RS22265 (WP_126227077.1; 263 aa, - strand): class III extradiol ring-cleavage dioxygenase. EC 1.13.-.-
- ELY51_RS22270 (WP_126227078.1; 198 aa, - strand): UbiX family flavin prenyltransferase. predicted role: biosynthetic, additional; domains Flavoprotein
- grxD (ELY51_RS22275, WP_006753626.1; 103 aa, - strand): Grx4 family monothiol glutaredoxin
- prmC (ELY51_RS22280, WP_126227079.1; 280 aa, - strand): peptide chain release factor N(5)-glutamine methyltransferase. EC 2.1.1.297
- prfA (ELY51_RS22285, WP_006755622.1; 360 aa, - strand): peptide chain release factor 1
- hemA (ELY51_RS22290, WP_126227080.1; 432 aa, - strand): glutamyl-tRNA reductase. EC 1.2.1.70
- ELY51_RS22295 (WP_011655852.1; 253 aa, - strand): response regulator transcription factor. predicted role: regulatory
- ELY51_RS22300 (WP_126227081.1; 91 aa, + strand): hypothetical protein
- ELY51_RS22305 (WP_126227082.1; 604 aa, + strand): aminopeptidase P family protein. predicted role: biosynthetic, additional; EC 3.4.11.-
- ELY51_RS22310 (WP_126227083.1; 183 aa, + strand): cysteine hydrolase family protein. predicted role: biosynthetic, additional; EC 3.-.-.-
- ELY51_RS22315 (WP_012362996.1; 207 aa, + strand): HAD family hydrolase. EC 3.1.3.-
- ettA (ELY51_RS22320, WP_006752677.1; 555 aa, - strand): energy-dependent translational throttle protein EttA. predicted role: transport
- ELY51_RS22325 (WP_126227084.1; 102 aa, - strand): DUF3761 domain-containing protein

References: doi:10.1038/s41557-019-0309-7, doi:10.1038/s41557-019-0335-5, doi:10.1016/j.chembiol.2011.01.020